Protoheme biosynthesis in Streptococcus pneumoniae (strain JJA)

Class: Porphyrin-containing compound metabolism

Member: Coproporphyrin III ferrochelatase, gene cpfC (SPJ_0949), UniProt C1CE03, EC 4.99.1.9
  coproporphyrin III + Fe(2+) => Fe-coproporphyrin III + 2 H(+) [RHEA:49572]
  Location: Cytoplasm
  Evidence for the pathway: by sequence model
